Relations of Homo sapiens EDDM13 in Comparative Toxicogenomics Database, through Pathway Commons

EDDM13 is affected by Licochalcone B [PMID 33647349]; aflatoxin B1 [PMID 30157460].